Relations of Homo sapiens RPS17P5 in Comparative Toxicogenomics Database, through Pathway Commons

RPS17P5 is affected by vorinostat [PMID 27188386].